Reck (MGI:MGI:1855698)
GO-CAM causal activity model. Organism: Mus musculus.

Annotated activities:
- Reck has endopeptidase inhibitor activity; input Mmp2 [direct assay: PMID 11747814]
- Reck has endopeptidase inhibitor activity; input Mmp9 [direct assay: PMID 11747814]
- Reck has endopeptidase inhibitor activity; input Mmp14 [direct assay: PMID 11747814]
- Reck has endopeptidase inhibitor activity [sequence orthology: GO_REF:0000008]
- Reck acts causally upstream of or within embryonic forelimb morphogenesis (occurs in forelimb) [mutant phenotype: PMID 23213437]
- Reck acts causally upstream of or within embryo implantation [direct assay: PMID 18556655]
- Reck acts causally upstream of or within extracellular matrix organization (occurs in arterial system) [mutant phenotype: PMID 11747814]
- Reck acts causally upstream of or within positive regulation of Notch signaling pathway [sequence orthology: GO_REF:0000008]
- Reck acts causally upstream of or within extracellular matrix organization (occurs in neural tube) [mutant phenotype: PMID 11747814]
- Reck acts causally upstream of or within blood vessel maturation (results in maturation of arterial system) [genetic interaction: PMID 11747814]
- Reck acts causally upstream of or within extracellular matrix organization (occurs in venous system) [mutant phenotype: PMID 11747814]
- Reck acts causally upstream of or within blood vessel maturation (results in maturation of venous system) [mutant phenotype: PMID 11747814]